hsa-miR-525-3p
Homo sapiens, DIANA-TarBase

Experimentally supported targets (31):
PRDX3, SMPD1, PSAT1, DST, KDM6B, TM9SF4, TXN, TESK2, MTR, ANO5, WDR41, HINT1, LMBRD1, HSPA9, GPR107, OGFOD3, ZFP3, ESD, ZFP69, CTSO, RAI1, ARRB1, MRFAP1L1, PPIG, ZSWIM8,
ILRUN, RASSF3, HNRNPK, UBE2D4, NDE1, PTPN3
